Txnip (thioredoxin interacting protein)
Mus musculus, PhosphoSitePlus regulatory sites

Protein type: Apoptosis; Mitochondrial; Motility/polarity/chemotaxis; Tumor suppressor
UniProt: Q8BG60

Modified sites with a known effect (1):
- S309 phosphorylation: GLSSRTSsMASRTSS | process: endocytosis, induced | note: glucose uptake | PMID 28591573
